PA1520 regulon
Pseudomonas entomophila L48, RegPrecise 3

Biological process: Xanthine utilization; Allantoin utilization
Regulator family: GntR/Others
Regulator locus tag: PSEEN1760
Regulog: PA1520 - Pseudomonadaceae
Regulator type: Transcription factor
Size: 17 genes in 9 operons
Method: comparative genomics reconstruction; positions are relative to the first gene's start codon

Regulated operons:
- PA2938. Sites: TTGTACACAC at -182 (score 4.3); TTGTATACAA at -79 (score 4.7). Genes: PA2938 (PSEEN0801): Xanthine/uracil permease family protein.
- gcl-hyi-garR. Sites: TTGTATACAA at -175 (score 4.7); TTGTATACAA at -35 (score 4.7). Genes: gcl (PSEEN1672): Glyoxylate carboligase (EC 4.1.1.47); hyi (PSEEN1671): Hydroxypyruvate isomerase (EC 5.3.1.22); garR (PSEEN1670): 2-hydroxy-3-oxopropionate reductase (EC 1.1.1.60).
- PA1520. Sites: TTGTGTACAA at -213 (score 4.8); CTGTGTACAA at -114 (score 4.6). Genes: PA1520 (PSEEN1760): Transcriptional regulator, GntR family.
- PA1518. Sites: TTGTATACAA at -323 (score 4.7); TTGTGTACAA at -118 (score 4.8). Genes: PA1518 (PSEEN1686): 5-hydroxyisourate hydrolase.
- PSEEN1679. Site: TTGTGCCCAA at -132 (score 4.1). Genes: PSEEN1679: Nucleoside-binding outer membrane protein.
- PA1517-uraO-allA-PA1513-PA1507-PSEEN1680. Sites: TTGTACACAA at -292 (score 4.8); TTGTATACAA at -87 (score 4.7). Genes: PA1517 (PSEEN1685): putative uricase; uraO (PSEEN1684): Urate oxidase (EC 1.7.3.3); allA (PSEEN1683): Ureidoglycolate hydrolase (EC 3.5.3.19); PA1513 (PSEEN1682): conserved hypothetical membrane protein, paralogue of Y20848; PA1507 (PSEEN1681): Xanthine/uracil permease; PSEEN1680: Nucleoside-binding outer membrane protein.
- PA1503. Sites: TTGTATACAA at -232 (score 4.7); TTGTATACAA at -92 (score 4.7). Genes: PA1503 (PSEEN1674): GlcG protein.
- PA0476-PSEEN1659. Sites: TTGTACACAT at -429 (score 4.1); TTGTATACAA at -167 (score 4.7). Genes: PA0476 (PSEEN1660): Hydantoin permease; PSEEN1659: Hydantoin racemase (EC 5.1.99.-).
- PA1519. Sites: TTGTACACAG at -252 (score 4.6); TTGTACACAA at -153 (score 4.8). Genes: PA1519 (PSEEN1759): Xanthine/uracil/thiamine/ascorbate permease family protein.
